Testosterone Propionate
Rattus norvegicus, Comparative Toxicogenomics Database, MeSH D043343

Testosterone Propionate results in increased expression of mRNA:
- Adcyap1, Bdnf, Gap43, Nrn1, Tuba1a (PMID 19427307)
- Agt, Ren (PMID 1568764)
- Odc1 (PMID 12377983)
- Rnase9 (PMID 17005942)
- Scgb2a1 (PMID 11376863)

Testosterone Propionate results in increased expression of protein:
- Il6, Klk1c3, Ptgs2 (PMID 31797688)
- Ar, Pgr (PMID 23669243)
- Ren (PMID 1568764)
- Xrn1 (PMID 25797256)

Testosterone Propionate results in decreased expression of protein:
- Esr1, Pgr (PMID 23669243)
- Cat (PMID 9430440)
- Lhb (PMID 11376863)

Testosterone Propionate results in decreased expression of mRNA:
- Clu (PMID 11376863)
- Mir204 (PMID 25797256)
- Ugt2b1 (PMID 16829708)

Testosterone Propionate results in decreased activity of protein:
- Cat, Gsr (PMID 31797688)

Testosterone Propionate binds to protein:
- Ar (PMID 14565775)

Testosterone Propionate results in increased activity of protein:
- Xdh (PMID 31797688)

Interactions in context:
- Diosmin inhibits the reaction [Testosterone Propionate results in increased expression of AR protein] (PMID 31797688)
- Diosmin inhibits the reaction [Testosterone Propionate results in decreased activity of CAT protein] (PMID 31797688)
- Testosterone Propionate inhibits the reaction [Vanadium results in decreased activity of CAT protein] (PMID 20521886)
- Flutamide inhibits the reaction [Testosterone Propionate results in decreased expression of CLU mRNA] (PMID 11376863)
- vinclozolin inhibits the reaction [Testosterone Propionate results in decreased expression of CLU mRNA] (PMID 11376863)
- Testosterone Propionate inhibits the reaction [Cyclosporine results in increased expression of FSHB protein] (PMID 2128298)
- Diosmin inhibits the reaction [Testosterone Propionate results in decreased activity of GSR protein] (PMID 31797688)
- Diosmin inhibits the reaction [Testosterone Propionate results in increased expression of IL6 protein] (PMID 31797688)
- Diosmin inhibits the reaction [Testosterone Propionate results in increased expression of KLK3 protein] (PMID 31797688)
- Flutamide inhibits the reaction [Testosterone Propionate results in decreased expression of LHB protein] (PMID 11376863)
- Flutamide inhibits the reaction [Testosterone Propionate results in increased expression of ODC1 mRNA] (PMID 12377983)
- prochloraz inhibits the reaction [Testosterone Propionate results in increased expression of ODC1 mRNA] (PMID 12377983)
- Diosmin inhibits the reaction [Testosterone Propionate results in increased expression of PTGS2 protein] (PMID 31797688)
- Flutamide inhibits the reaction [Testosterone Propionate results in increased expression of SCGB2A2 mRNA] (PMID 11376863, 12377983)
- prochloraz inhibits the reaction [Testosterone Propionate results in increased expression of SCGB2A2 mRNA] (PMID 12377983)
- vinclozolin inhibits the reaction [Testosterone Propionate results in increased expression of SCGB2A2 mRNA] (PMID 11376863)
- Diosmin inhibits the reaction [Testosterone Propionate results in increased activity of XDH protein] (PMID 31797688)

Effects on cell and tissue processes:
- Testosterone Propionate inhibits the reaction [Vanadium results in decreased 3-beta-hydroxy-delta5-steroid dehydrogenase activity], in Testis (PMID 20521886)
- [Flutamide co-treated with Testosterone Propionate] results in increased cell population proliferation, in Prostate, Cells (PMID 35598691)
- [Methylnitrosourea co-treated with Testosterone Propionate] promotes the reaction [[Flutamide co-treated with Testosterone Propionate] results in increased cell population proliferation], in Prostate, Cells (PMID 35598691)
- Testosterone Propionate inhibits the reaction [Vanadium results in decreased estradiol 17-beta-dehydrogenase activity], in Testis (PMID 20521886)
- Testosterone Propionate results in decreased female sex differentiation, in Genitalia (PMID 18340380)
- Diosmin inhibits the reaction [[Testosterone Propionate affects glutathione metabolic process] which results in decreased abundance of Glutathione], in Prostate (PMID 31797688)
- Testosterone Propionate affects glutathione metabolic process, in Prostate (PMID 31797688)
- [Testosterone Propionate affects glutathione metabolic process] which results in decreased abundance of Glutathione, in Prostate (PMID 31797688)
- Diosmin inhibits the reaction [Testosterone Propionate results in decreased glutathione peroxidase activity], in Prostate (PMID 31797688)
- Testosterone Propionate inhibits the reaction [Vanadium results in decreased glutathione peroxidase activity], in Testis (PMID 20521886)
- Testosterone Propionate results in decreased glutathione peroxidase activity, in Prostate (PMID 31797688)
- Diosmin inhibits the reaction [Testosterone Propionate results in decreased glutathione transferase activity], in Prostate (PMID 31797688)
- Testosterone Propionate results in decreased glutathione transferase activity, in Prostate (PMID 31797688)
- [Testosterone results in increased abundance of [Testosterone Propionate co-treated with testosterone 17-phenylpropionate co-treated with testosterone isocaproate co-treated with testosterone decanoate]] which results in increased leukocyte migration involved in inflammatory response, in Myocardium (PMID 26199281)
- Diosmin inhibits the reaction [[Testosterone Propionate results in increased lipid oxidation] which results in increased abundance of Malondialdehyde], in Prostate (PMID 31797688)
- Testosterone Propionate inhibits the reaction [[Vanadium results in increased lipid oxidation] which results in increased abundance of Thiobarbituric Acid Reactive Substances], in Testis (PMID 20521886)
- Testosterone Propionate results in increased lipid oxidation, in Testis (PMID 20521886)
- Testosterone Propionate results in increased lipid oxidation, in Prostate (PMID 31797688)
- [Testosterone Propionate results in increased lipid oxidation] which results in increased abundance of Malondialdehyde, in Prostate (PMID 31797688)
- [Testosterone Propionate results in increased lipid oxidation] which results in increased abundance of Thiobarbituric Acid Reactive Substances, in Testis (PMID 20521886)
- Testosterone Propionate results in increased male genitalia morphogenesis, in Genitalia, Male (PMID 20002220)
- Testosterone Propionate results in increased male sex differentiation, in Genitalia (PMID 18340380)
- Testosterone Propionate results in increased membrane lipid catabolic process, in Testis, Subcellular Fractions (PMID 9430440)
- Testosterone Propionate promotes the reaction [Triclosan results in increased negative regulation of thyroid hormone generation], in Serum (PMID 29501854)
- Testosterone Propionate promotes the reaction [[Triclosan results in increased negative regulation of thyroid hormone generation] which results in decreased secretion of Thyroxine], in Serum (PMID 29501854)
- oxyfluorofen inhibits the reaction [Testosterone Propionate results in increased prostate gland development], in Prostate (PMID 39495161)
- Testosterone Propionate results in increased prostate gland development, in Prostate (PMID 39495161)
- Testosterone Propionate results in increased regulation of blood pressure, in Cardiovascular System (PMID 1568764)
- Testosterone Propionate inhibits the reaction [Cyclosporine results in decreased regulation of organ growth], in Testis (PMID 2128298)
- Testosterone Propionate inhibits the reaction [Cyclosporine results in decreased regulation of organ growth], in Epididymis (PMID 2128298)
- Testosterone Propionate inhibits the reaction [Cyclosporine results in decreased regulation of organ growth], in Prostate (PMID 2128298)
- Testosterone Propionate inhibits the reaction [Cyclosporine results in decreased regulation of organ growth], in Seminal Vesicles (PMID 2128298)
- Testosterone Propionate results in increased regulation of organ growth, in Testis (PMID 3928886)
- Testosterone Propionate results in increased regulation of organ growth, in Seminiferous Tubules (PMID 3928886)
- oxyfluorofen inhibits the reaction [Testosterone Propionate results in increased seminal vesicle development], in Seminal Vesicles (PMID 39495161)
- Testosterone Propionate results in increased seminal vesicle development, in Seminal Vesicles (PMID 39495161)
- Testosterone Propionate inhibits the reaction [Cyclosporine results in decreased spermatogenesis], in Testis (PMID 2128298)
- Testosterone Propionate inhibits the reaction [Vanadium results in decreased spermatogenesis], in Epididymis (PMID 20521886)
- Testosterone Propionate results in increased spermatogenesis, in Testis (PMID 3928886)
- Testosterone Propionate inhibits the reaction [Vanadium results in decreased superoxide dismutase activity], in Testis (PMID 20521886)
- Testosterone Propionate affects testosterone biosynthetic process, in Serum (PMID 20521886)
- [Testosterone Propionate affects testosterone biosynthetic process] which results in increased abundance of Testosterone, in Serum (PMID 20521886)
- Testosterone Propionate inhibits the reaction [[Vanadium affects testosterone biosynthetic process] which results in decreased abundance of Testosterone], in Serum (PMID 20521886)
